Arsenic Trioxide (part 6 of 26)
Homo sapiens, Comparative Toxicogenomics Database, MeSH D000077237

- 2-(2-amino-3-methoxyphenyl)-4H-1-benzopyran-4-one inhibits the reaction [Arsenic Trioxide results in increased expression of CCND1 protein] (PMID 20862710)
- 9-methoxy-2-methylellipticinium acetate inhibits the reaction [Arsenic Trioxide results in increased expression of CCND1 protein] (PMID 20862710)
- Arsenic Trioxide affects the reaction [KEAP1 protein results in increased expression of CCND1 protein] (PMID 22684020)
- [Arsenic Trioxide co-treated with Tetradecanoylphorbol Acetate] results in increased expression of CCND1 mRNA (PMID 18922899)
- Arsenic Trioxide promotes the reaction [Sorafenib results in decreased expression of CCND1 protein] (PMID 25416439)
- Arsenic Trioxide promotes the reaction [Tretinoin results in decreased expression of CCND1 protein] (PMID 30093655)
- [Arsenic Trioxide results in increased phosphorylation of and results in increased activity of CHUK protein] which results in increased phosphorylation of and results in increased ubiquitination of and results in increased degradation of CCND1 protein (PMID 23949314)
- [Arsenic Trioxide results in increased phosphorylation of and results in increased activity of GSK3B protein] which results in increased phosphorylation of and results in increased ubiquitination of and results in increased degradation of CCND1 protein (PMID 23949314)
- [Arsenic Trioxide results in increased phosphorylation of and results in increased activity of IKBKB protein] which results in increased phosphorylation of and results in increased ubiquitination of and results in increased degradation of CCND1 protein (PMID 23949314)
- [BIBR 1532 co-treated with Arsenic Trioxide] affects the expression of CCND1 mRNA (PMID 32645343)
- CCND1 mRNA affects the susceptibility to Arsenic Trioxide (PMID 23911876)
- CCND1 mRNA results in decreased susceptibility to Arsenic Trioxide (PMID 23911876)
- [Genistein co-treated with Arsenic Trioxide] results in decreased expression of CCND1 protein (PMID 21078540)
- KEAP1 protein inhibits the reaction [Arsenic Trioxide results in decreased expression of CCND1 mRNA] (PMID 22684020)
- MAPK1 protein affects the reaction [Arsenic Trioxide results in increased expression of CCND1 protein] (PMID 20862710)
- MAPK3 protein affects the reaction [Arsenic Trioxide results in increased expression of CCND1 protein] (PMID 20862710)
- [ruxolitinib co-treated with Arsenic Trioxide] results in decreased expression of CCND1 mRNA (PMID 30012499)
- Sorafenib promotes the reaction [Arsenic Trioxide results in decreased expression of CCND1 protein] (PMID 25416439)
- Tretinoin promotes the reaction [Arsenic Trioxide results in decreased expression of CCND1 protein] (PMID 30093655)
- Arsenic Trioxide promotes the reaction [CCNE1 protein binds to CDKN1A protein] (PMID 10850458)
- TP53 protein promotes the reaction [Arsenic Trioxide results in decreased expression of CCNE1 protein] (PMID 34042274)
- [pifithrin co-treated with Arsenic Trioxide] results in increased expression of CCNG2 mRNA (PMID 35030298)
- CCNO protein results in decreased susceptibility to Arsenic Trioxide (PMID 20707922)
- [Tretinoin co-treated with Arsenic Trioxide] results in increased expression of CCR1 mRNA (PMID 15894607)
- Arsenic Trioxide inhibits the reaction [4-aminophenylarsenoxide binds to CCT7 protein] (PMID 26598702)
- Arsenic Trioxide inhibits the reaction [4-aminophenylarsenoxide binds to CCT8 protein] (PMID 26598702)
- 2-(2-amino-3-methoxyphenyl)-4H-1-benzopyran-4-one inhibits the reaction [Gefitinib promotes the reaction [Arsenic Trioxide results in increased expression of CD14 protein]] (PMID 20226526)
- Gefitinib promotes the reaction [Arsenic Trioxide results in increased expression of CD14 protein] (PMID 20226526)
- [Gefitinib promotes the reaction Arsenic Trioxide] which results in increased expression of CD14 mRNA (PMID 20226526)
- SB 203580 inhibits the reaction [Gefitinib promotes the reaction [Arsenic Trioxide results in increased expression of CD14 protein]] (PMID 20226526)
- [Arsenic Trioxide co-treated with Tretinoin] results in increased expression of CD1D mRNA (PMID 38179723)
- SOX2 protein affects the reaction [Arsenic Trioxide results in increased expression of CD24 protein] (PMID 29396848)
- Arsenic Trioxide promotes the reaction [CPG-oligonucleotide results in increased expression of CD274 protein] (PMID 32642412)
- [CpG ODN 2216 co-treated with Arsenic Trioxide] results in increased expression of CD274 protein (PMID 32642412)
- Arsenic Trioxide promotes the reaction [Homoharringtonine results in decreased expression of CD34 mRNA] (PMID 31307525)
- [Tetradecanoylphorbol Acetate co-treated with Arsenic Trioxide] results in increased expression of CD34 mRNA (PMID 18922899)
- [Tetradecanoylphorbol Acetate co-treated with Arsenic Trioxide] results in increased expression of CD34 protein (PMID 18922899)
- Arsenic Trioxide inhibits the reaction [Tetradecanoylphorbol Acetate results in increased expression of CD36 mRNA] (PMID 21315065)
- Thioctic Acid inhibits the reaction [Arsenic Trioxide inhibits the reaction [Tetradecanoylphorbol Acetate results in increased expression of CD36 mRNA]] (PMID 21315065)
- [Arsenic Trioxide co-treated with Homoharringtonine] results in increased expression of CD38 mRNA (PMID 31307525)
- [Arsenic Trioxide co-treated with Tretinoin] results in increased expression of CD38 mRNA (PMID 38179723)
- CD38 results in increased susceptibility to Arsenic Trioxide (PMID 18297255)
- [Arsenic Trioxide co-treated with Curcumin] results in increased expression of CD40 protein (PMID 27430728)
- [Arsenic Trioxide co-treated with Curcumin] results in increased expression of CD40LG protein (PMID 27430728)
- [Tretinoin co-treated with Arsenic Trioxide] results in increased expression of CD44 mRNA (PMID 15894607)
- [Tretinoin co-treated with Arsenic Trioxide] results in increased expression of CD52 mRNA (PMID 15894607)
- [Tretinoin co-treated with Arsenic Trioxide] results in increased expression of CD53 mRNA (PMID 15894607)
- Arsenic Trioxide inhibits the reaction [CpG ODN 2216 results in increased expression of CD80 protein] (PMID 32642412)
- [CpG ODN 2216 co-treated with Arsenic Trioxide] results in decreased expression of CD80 protein (PMID 32642412)
- Arsenic Trioxide inhibits the reaction [CpG ODN 2216 results in increased expression of CD86 protein] (PMID 32642412)
- [CpG ODN 2216 co-treated with Arsenic Trioxide] results in decreased expression of CD86 protein (PMID 32642412)
- CD9 protein results in decreased susceptibility to Arsenic Trioxide (PMID 20707922)
- [Arsenic Trioxide co-treated with Homoharringtonine] results in decreased expression of CD96 mRNA (PMID 31307525)
- [Tretinoin co-treated with Arsenic Trioxide] results in decreased expression of CD99P1 mRNA (PMID 15894607)
- [Arsenic Trioxide co-treated with Paclitaxel] results in increased expression of CDC25C protein modified form (PMID 19781537)
- Arsenic Trioxide promotes the reaction [Docetaxel results in decreased expression of CDC25C mRNA] (PMID 39903385)
- Arsenic Trioxide promotes the reaction [Docetaxel results in decreased expression of CDC25C protein] (PMID 39903385)
- Arsenic Trioxide promotes the reaction [Oxaliplatin results in decreased expression of CDC25C mRNA] (PMID 39903385)
- Arsenic Trioxide promotes the reaction [Oxaliplatin results in decreased expression of CDC25C protein] (PMID 39903385)
- [Arsenic Trioxide co-treated with Paclitaxel] results in increased expression of CDC27 protein modified form (PMID 19781537)
- [Tretinoin co-treated with Arsenic Trioxide] results in decreased expression of CDC42EP3 mRNA (PMID 15894607)
- 2-(2-amino-3-methoxyphenyl)-4H-1-benzopyran-4-one inhibits the reaction [Arsenic Trioxide results in increased expression of CDC6 protein] (PMID 20862710)
- 9-methoxy-2-methylellipticinium acetate inhibits the reaction [Arsenic Trioxide results in increased expression of CDC6 protein] (PMID 20862710)
- MAPK1 protein affects the reaction [Arsenic Trioxide results in increased expression of CDC6 protein] (PMID 20862710)
- MAPK3 protein affects the reaction [Arsenic Trioxide results in increased expression of CDC6 protein] (PMID 20862710)
- SB 203580 inhibits the reaction [Arsenic Trioxide results in increased expression of CDC6 protein] (PMID 20862710)
- Arsenic Trioxide promotes the reaction [Decitabine results in increased expression of CDH1 mRNA] (PMID 16613325)
- Arsenic Trioxide promotes the reaction [Tretinoin results in increased expression of CDH1 mRNA] (PMID 30093655)
- [Arsenic Trioxide results in decreased methylation of CDH1 promoter] which results in increased expression of CDH1 mRNA (PMID 23104537, 23104537)
- [Arsenic Trioxide results in decreased methylation of CDH1 promoter] which results in increased expression of CDH1 protein (PMID 23104537, 23104537)
- Arsenic Trioxide results in increased expression of and affects the localization of CDH1 protein (PMID 16613325)
- [Curcumin co-treated with Arsenic Trioxide] results in increased expression of CDH1 mRNA (PMID 35487055)
- Decitabine promotes the reaction [Arsenic Trioxide results in increased expression of CDH1 mRNA] (PMID 16613325)
- Gemcitabine promotes the reaction [Arsenic Trioxide results in increased expression of CDH1 protein] (PMID 36400307)
- GH1 protein promotes the reaction [Arsenic Trioxide results in decreased expression of CDH1 mRNA] (PMID 23851143)
- MEG3 protein affects the reaction [Arsenic Trioxide results in increased expression of CDH1 protein] (PMID 31003765)
- MIR491 mRNA affects the reaction [Arsenic Trioxide results in increased expression of CDH1 protein] (PMID 24680928)
- pervanadate inhibits the reaction [Arsenic Trioxide results in increased expression of CDH1 protein] (PMID 29409467)
- PKM protein inhibits the reaction [Arsenic Trioxide results in increased expression of CDH1 mRNA] (PMID 31003765)
- PKM protein inhibits the reaction [Arsenic Trioxide results in increased expression of CDH1 protein] (PMID 31003765)
- Tretinoin promotes the reaction [Arsenic Trioxide results in increased expression of CDH1 mRNA] (PMID 30093655)
- Gemcitabine promotes the reaction [Arsenic Trioxide results in decreased expression of CDH2 protein] (PMID 36400307)
- MEG3 protein affects the reaction [Arsenic Trioxide results in decreased expression of CDH2 protein] (PMID 31003765)
- PKM protein inhibits the reaction [Arsenic Trioxide results in decreased expression of CDH2 mRNA] (PMID 31003765)
- PKM protein inhibits the reaction [Arsenic Trioxide results in decreased expression of CDH2 protein] (PMID 31003765)
- Arsenic Trioxide results in increased degradation of and affects the localization of CDH5 protein (PMID 31274337)
- calpain inhibitor 2 inhibits the reaction [Arsenic Trioxide results in increased degradation of and affects the localization of CDH5 protein] (PMID 31274337)
- Diosgenin inhibits the reaction [Arsenic Trioxide results in decreased expression of CDH5 protein] (PMID 39059093)
- NR3C1 promotes the reaction [Diosgenin inhibits the reaction [Arsenic Trioxide results in decreased expression of CDH5 protein]] (PMID 39059093)
- [Arsenic Trioxide co-treated with Paclitaxel] results in increased activity of CDK1 protein (PMID 19781537)
- [Arsenic Trioxide co-treated with Paclitaxel] results in increased expression of CDK1 protein modified form (PMID 19781537)
- Arsenic Trioxide promotes the reaction [CDK1 protein binds to CDKN1A protein] (PMID 10850458)
- Arsenic Trioxide results in decreased expression of and results in increased phosphorylation of CDK1 protein (PMID 10850458, 22730174)
- PTEN protein promotes the reaction [Arsenic Trioxide results in increased phosphorylation of CDK1 protein] (PMID 22730174)
- Arsenic Trioxide inhibits the reaction [PDGFB protein results in increased expression of CDK2 protein] (PMID 35276128)
- Arsenic Trioxide promotes the reaction [CDK2 protein binds to CDKN1A protein] (PMID 12480548)
- Arsenic Trioxide results in decreased expression of and results in decreased activity of CDK2 protein (PMID 12480548)
- [ruxolitinib co-treated with Arsenic Trioxide] results in decreased expression of CDK2 mRNA (PMID 30012499)
- Arsenic Trioxide inhibits the reaction [PDGFB protein results in increased expression of CDK4 protein] (PMID 35276128)
- Arsenic Trioxide promotes the reaction [CDK6 protein binds to CDKN1A protein] (PMID 10850458)
- [Arsenic Trioxide results in decreased activity of CDK6 protein] which results in decreased phosphorylation of RB1 protein (PMID 10850458)
- Arsenic Trioxide results in decreased expression of and results in decreased activity of CDK6 protein (PMID 12480548)
- [BIBR 1532 co-treated with Arsenic Trioxide] affects the expression of CDK6 mRNA (PMID 32645343)
- [Dasatinib co-treated with Arsenic Trioxide] results in decreased expression of CDK6 mRNA (PMID 29266867)
- 1,2-Dihydroxybenzene-3,5-Disulfonic Acid Disodium Salt inhibits the reaction [Arsenic Trioxide results in increased expression of CDKN1A mRNA] (PMID 22532027)
- 2-(2-amino-3-methoxyphenyl)-4H-1-benzopyran-4-one inhibits the reaction [Arsenic Trioxide results in increased expression of CDKN1A mRNA] (PMID 16283431)
- 2-(4-morpholinyl)-8-phenyl-4H-1-benzopyran-4-one promotes the reaction [Arsenic Trioxide results in increased expression of CDKN1A mRNA] (PMID 25791921)
- 2-(4-morpholinyl)-8-phenyl-4H-1-benzopyran-4-one promotes the reaction [Arsenic Trioxide results in increased expression of CDKN1A protein] (PMID 25791921)
- 4-((3-bromophenyl)amino)-6,7-dimethoxyquinazoline inhibits the reaction [Arsenic Trioxide results in increased expression of CDKN1A mRNA] (PMID 16283431)
- 4-((3-bromophenyl)amino)-6,7-dimethoxyquinazoline inhibits the reaction [Arsenic Trioxide results in increased expression of CDKN1A protein] (PMID 16283431)
- 4-amino-5-(4-methylphenyl)-7-(tert-butyl)pyrazolo(3,4-d)pyrimidine inhibits the reaction [Arsenic Trioxide results in increased expression of CDKN1A mRNA] (PMID 15961274)
- 4-amino-5-(4-methylphenyl)-7-(tert-butyl)pyrazolo(3,4-d)pyrimidine inhibits the reaction [Arsenic Trioxide results in increased expression of CDKN1A protein] (PMID 15961274, 22532027)
- Acetylcysteine inhibits the reaction [Arsenic Trioxide results in increased expression of CDKN1A protein] (PMID 36801614)
- [Arsenic Trioxide co-treated with Aprepitant] results in increased expression of CDKN1A mRNA (PMID 30145367)
- [Arsenic Trioxide co-treated with Calcitriol] results in increased expression of CDKN1A mRNA (PMID 34025784)
- [Arsenic Trioxide co-treated with Calcitriol] results in increased expression of CDKN1A protein (PMID 34025784)
- [Arsenic Trioxide co-treated with Cisplatin] results in increased expression of CDKN1A mRNA (PMID 29944906)
- [Arsenic Trioxide co-treated with Curcumin] results in increased expression of CDKN1A protein (PMID 27430728)
- Arsenic Trioxide inhibits the reaction [Dasatinib results in decreased expression of CDKN1A protein] (PMID 29266867)
- Arsenic Trioxide promotes the reaction [CREBBP protein binds to CDKN1A promoter] (PMID 18822310)
- Arsenic Trioxide promotes the reaction [[CREBBP protein binds to CDKN1A promoter] which results in increased expression of CDKN1A mRNA] (PMID 18822310, 18822310)
- Arsenic Trioxide promotes the reaction [FOS protein binds to CDKN1A promoter] (PMID 18822310)
- Arsenic Trioxide promotes the reaction [[FOS protein binds to JUN promoter] which binds to CDKN1A promoter] (PMID 18822310)
- Arsenic Trioxide promotes the reaction [[FOS protein binds to JUN protein] which results in increased expression of CDKN1A mRNA] (PMID 18822310)
- Arsenic Trioxide promotes the reaction [[JUN protein binds to CDKN1A promoter] which results in increased expression of CDKN1A protein] (PMID 21278055, 21278055)
- Arsenic Trioxide promotes the reaction [MAPK1 protein promotes the reaction [FOS protein binds to CDKN1A promoter]] (PMID 18822310)
- Arsenic Trioxide promotes the reaction [MAPK3 protein promotes the reaction [FOS protein binds to CDKN1A promoter]] (PMID 18822310)
- Arsenic Trioxide promotes the reaction [[TGIF1 protein co-treated with HDAC1 protein] binds to CDKN1A promoter] (PMID 18210215)
- Arsenic Trioxide promotes the reaction [[TGIF1 protein co-treated with HDAC1 protein] results in decreased expression of CDKN1A mRNA] (PMID 18210215)
- [Arsenic Trioxide results in increased phosphorylation of and results in increased activity of FOS protein] promotes the reaction [FOS protein binds to CDKN1A promoter] (PMID 18822310)
- [Arsenic Trioxide results in increased phosphorylation of and results in increased activity of FOS protein] promotes the reaction [FOS protein results in increased expression of CDKN1A mRNA] (PMID 18822310)
- [Arsenic Trioxide results in increased phosphorylation of and results in increased activity of JUN protein] which results in decreased expression of CDKN1A mRNA (PMID 18822310)
- [[Arsenic Trioxide results in increased phosphorylation of JUN protein] which binds to HDAC1 protein] which binds to CDKN1A promoter (PMID 20074581)
- [Arsenic Trioxide results in increased phosphorylation of JUN protein] which results in decreased expression of CDKN1A (PMID 20074581)
- [Arsenic Trioxide results in increased phosphorylation of JUN protein] which results in decreased expression of CDKN1A mRNA (PMID 18210215)
- CDKN1A protein results in increased susceptibility to Arsenic Trioxide (PMID 16283431, 24801890)
- Erlotinib Hydrochloride promotes the reaction [Arsenic Trioxide results in increased expression of CDKN1A mRNA] (PMID 29274334)
- GSK3B protein modified form affects the reaction [Arsenic Trioxide results in increased expression of CDKN1A protein] (PMID 21278055)
- [NVP-BKM120 co-treated with Arsenic Trioxide] results in increased expression of CDKN1A mRNA (PMID 31539632)
- pyrazolanthrone inhibits the reaction [Arsenic Trioxide results in increased expression of CDKN1A protein] (PMID 31734849)
- pyrazolanthrone promotes the reaction [Arsenic Trioxide results in increased expression of CDKN1A mRNA] (PMID 15961274, 16283431)
- pyrazolanthrone promotes the reaction [Arsenic Trioxide results in increased expression of CDKN1A protein] (PMID 16283431)
- RTKI cpd inhibits the reaction [Arsenic Trioxide results in increased expression of CDKN1A protein] (PMID 16283431)
- SMAD3 protein promotes the reaction [Arsenic Trioxide results in increased expression of CDKN1A mRNA] (PMID 21649584)
- SMAD3 protein promotes the reaction [Arsenic Trioxide results in increased expression of CDKN1A protein] (PMID 21649584)
- TGIF1 protein inhibits the reaction [Arsenic Trioxide results in increased expression of CDKN1A mRNA] (PMID 21649584)
- TGIF1 protein inhibits the reaction [Arsenic Trioxide results in increased expression of CDKN1A protein] (PMID 21649584)
- U 0126 inhibits the reaction [Arsenic Trioxide results in increased expression of CDKN1A protein] (PMID 21278055, 25791921)
- [Arsenic Trioxide co-treated with Calcitriol] results in increased expression of CDKN1B mRNA (PMID 34025784)
- [Arsenic Trioxide co-treated with Calcitriol] results in increased expression of CDKN1B protein (PMID 34025784)
- [Arsenic Trioxide co-treated with Curcumin] results in increased expression of CDKN1B protein (PMID 27430728)
- [Arsenic Trioxide co-treated with VS-5584] results in increased expression of CDKN1B mRNA (PMID 29574283)
- Arsenic Trioxide results in increased expression of and results in increased localization of CDKN1B protein (PMID 20698225)
- [Curcumin co-treated with Arsenic Trioxide] results in increased expression of CDKN1B protein (PMID 36352148)
- [NVP-BKM120 co-treated with Arsenic Trioxide] results in increased expression of CDKN1B mRNA (PMID 31539632)
- salvin promotes the reaction [Arsenic Trioxide results in increased expression of CDKN1B protein] (PMID 23239002)
- [Arsenic Trioxide co-treated with Tetradecanoylphorbol Acetate] results in decreased expression of CDKN2A mRNA (PMID 18922899)
- Arsenic Trioxide promotes the reaction [Decitabine results in increased expression of CDKN2A mRNA] (PMID 16613325)
- [Arsenic Trioxide results in decreased methylation of CDKN2A gene] which results in increased expression of CDKN2A mRNA (PMID 20416177, 20416177)
- [Arsenic Trioxide results in decreased methylation of CDKN2A promoter] which results in increased expression of CDKN2A mRNA (PMID 16613325, 16613325, 20596618)
- Arsenic Trioxide results in increased expression of and affects the localization of CDKN2A protein (PMID 16613325)
- Decitabine promotes the reaction [Arsenic Trioxide results in increased expression of CDKN2A mRNA] (PMID 16613325)
- GH1 protein promotes the reaction [Arsenic Trioxide results in increased expression of CDKN2A mRNA] (PMID 23851143)
- SB 203580 inhibits the reaction [Arsenic Trioxide results in increased expression of CDKN2A protein] (PMID 31734849)
- [Arsenic Trioxide results in decreased methylation of CDKN2B promoter] which results in increased expression of CDKN2B mRNA (PMID 20596618, 20596618)
- [Valproic Acid co-treated with Arsenic Trioxide] results in increased expression of CDKN2B mRNA (PMID 19099629)
- [Tretinoin co-treated with Arsenic Trioxide] results in increased expression of CDKN2D mRNA (PMID 15894607)
- Arsenic Trioxide inhibits the reaction [4-aminophenylarsenoxide binds to CDNF protein] (PMID 26598702)
- Arsenic Trioxide inhibits the reaction [DAXX protein binds to CEBPB protein] (PMID 19690170)
- Bortezomib inhibits the reaction [Arsenic Trioxide results in decreased expression of CEBPB mRNA] (PMID 20471514)
- [Tretinoin co-treated with Arsenic Trioxide] results in increased expression of CEBPB mRNA (PMID 15894607)
- [Tretinoin co-treated with Arsenic Trioxide] results in decreased expression of CEBPD mRNA (PMID 15894607)
- Arsenic Trioxide inhibits the reaction [Tretinoin results in increased expression of CEBPE mRNA] (PMID 16184197)
- [Tretinoin co-treated with Arsenic Trioxide co-treated with Butyrates] results in increased expression of CEBPE mRNA (PMID 12130515)
- [Tretinoin co-treated with Arsenic Trioxide co-treated with hexamethylene bisacetamide] results in increased expression of CEBPE mRNA (PMID 12130515)
- [Tretinoin co-treated with Arsenic Trioxide] results in increased expression of CEBPE mRNA (PMID 12130515)
- Arsenic Trioxide inhibits the reaction [4-aminophenylarsenoxide binds to CELA1 protein] (PMID 26598702)
- Arsenic Trioxide inhibits the reaction [4-aminophenylarsenoxide binds to CENPP protein] (PMID 26598702)
- [Arsenic Trioxide co-treated with TNF protein] results in decreased expression of CFLAR protein (PMID 17673311)
- Arsenic Trioxide promotes the reaction [Ethacrynic Acid results in decreased expression of CFLAR protein] (PMID 23082001)
- CFLAR protein results in decreased susceptibility to Arsenic Trioxide (PMID 16105982)
- [Arsenic Trioxide co-treated with Oxaliplatin] results in decreased expression of CHEK1 protein (PMID 39903385)
- Arsenic Trioxide inhibits the reaction [Oxaliplatin results in increased expression of CHEK1 mRNA] (PMID 39903385)
- Arsenic Trioxide promotes the reaction [Docetaxel results in decreased expression of CHEK1 mRNA] (PMID 39903385)
- Arsenic Trioxide promotes the reaction [Docetaxel results in decreased expression of CHEK1 protein] (PMID 39903385)
- Arsenic Trioxide results in increased phosphorylation of and results in increased activity of CHEK2 protein (PMID 16891316, 18482988)
- PPM1D mutant form promotes the reaction [Arsenic Trioxide results in increased phosphorylation of and results in increased activity of CHEK2 protein] (PMID 18482988)
- [ruxolitinib co-treated with Arsenic Trioxide] results in increased phosphorylation of CHEK2 protein (PMID 30012499)
- [Tretinoin co-treated with Arsenic Trioxide] results in decreased expression of CHI3L1 mRNA (PMID 15894607)
- CHMP1A protein results in decreased susceptibility to Arsenic Trioxide (PMID 20707922)
- Arsenic Trioxide inhibits the reaction [4-aminophenylarsenoxide binds to CHORDC1 protein] (PMID 26598702)
- Arsenic Trioxide inhibits the reaction [Homoharringtonine results in increased phosphorylation of CHUK protein] (PMID 31307525)
- Arsenic Trioxide results in increased phosphorylation of and results in increased activity of CHUK protein (PMID 23949314)
- Acetylcysteine inhibits the reaction [Arsenic Trioxide results in decreased expression of CLDN1 protein] (PMID 28115242)
- CLDN4 protein results in decreased susceptibility to Arsenic Trioxide (PMID 20707922)
- Acetylcysteine inhibits the reaction [Arsenic Trioxide results in decreased expression of CLDN5 protein] (PMID 28115242)
- CLDN7 protein results in decreased susceptibility to Arsenic Trioxide (PMID 20707922)
- Arsenic Trioxide inhibits the reaction [4-aminophenylarsenoxide binds to CLIC3 protein] (PMID 26598702)
- CLN3 protein results in decreased susceptibility to Arsenic Trioxide (PMID 20707922)
- [Arsenic Trioxide co-treated with Tretinoin] results in decreased expression of CLSTN2 mRNA (PMID 38179723)
- [Arsenic Trioxide co-treated with nilotinib] affects the expression of CLTC mRNA (PMID 28786057)
- [Arsenic Trioxide co-treated with Ascorbic Acid] results in increased expression of CMIP mRNA (PMID 25555879)
- Arsenic Trioxide inhibits the reaction [4-aminophenylarsenoxide binds to CNNM4 protein] (PMID 26598702)
- CNNM4 protein results in decreased susceptibility to Arsenic Trioxide (PMID 20707922)
- Arsenic Trioxide inhibits the reaction [4-aminophenylarsenoxide binds to CNOT9 protein] (PMID 26598702)
- [Arsenic Trioxide co-treated with Ascorbic Acid] results in increased expression of CNTNAP1 mRNA (PMID 25555879)
- Arsenic Trioxide inhibits the reaction [TGFB1 protein results in increased expression of COL1A1 mRNA] (PMID 24762191, 30317545, 35276128)
- Arsenic Trioxide inhibits the reaction [TGFB1 protein results in increased expression of COL1A1 protein] (PMID 24762191)
- [Arsenic Trioxide co-treated with Ascorbic Acid] results in increased expression of COL1A2 mRNA (PMID 25555879)
- [Tetradecanoylphorbol Acetate co-treated with Arsenic Trioxide] results in increased expression of COL1A2 mRNA (PMID 18922899)
- [Tretinoin co-treated with Arsenic Trioxide] results in decreased expression of COL21A1 mRNA (PMID 15894607)
- [Arsenic Trioxide co-treated with IFNA2 protein co-treated with Docosahexaenoic Acids co-treated with Emodin] results in decreased expression of COPS5 protein (PMID 17077332)
- Arsenic Trioxide results in decreased expression of and results in increased localization of COPS5 protein (PMID 20698225)
- Arsenic Trioxide inhibits the reaction [4-aminophenylarsenoxide binds to CORO6 protein] (PMID 26598702)
- [Tretinoin co-treated with Arsenic Trioxide] results in increased expression of COTL1 mRNA (PMID 15894607)
- 3-(2,4-dichloro-5-methoxyphenyl)-2-sulfanyl-4(3H)-quinazolinone inhibits the reaction [Arsenic Trioxide results in decreased expression of COX4I1 protein] (PMID 27318970)
- Cyclosporine inhibits the reaction [Arsenic Trioxide results in decreased expression of COX4I1 protein] (PMID 27318970)
- Arsenic Trioxide inhibits the reaction [4-aminophenylarsenoxide binds to COX6B2 protein] (PMID 26598702)
- Arsenic Trioxide inhibits the reaction [4-aminophenylarsenoxide binds to CPNE1 protein] (PMID 26598702)
- Arsenic Trioxide inhibits the reaction [4-aminophenylarsenoxide binds to CPNE6 protein] (PMID 26598702)
- Arsenic Trioxide inhibits the reaction [4-aminophenylarsenoxide binds to CRABP1 protein] (PMID 26598702)
- Arsenic Trioxide inhibits the reaction [4-aminophenylarsenoxide binds to CRBN protein] (PMID 26598702)
- Arsenic Trioxide promotes the reaction [CREBBP protein results in increased expression of VCP mRNA] (PMID 18822310)
- Arsenic Trioxide inhibits the reaction [4-aminophenylarsenoxide binds to CRIP1 protein] (PMID 26598702)
- [nilotinib co-treated with Arsenic Trioxide] results in decreased phosphorylation of CRKL protein (PMID 23883479)
- Arsenic Trioxide inhibits the reaction [4-aminophenylarsenoxide binds to CRLF3 protein] (PMID 26598702)
- Arsenic Trioxide inhibits the reaction [4-aminophenylarsenoxide binds to CRYGN protein] (PMID 26598702)
- Arsenic Trioxide inhibits the reaction [CSF1 protein results in increased expression of TGM2 mRNA] (PMID 37446117)
- Arsenic Trioxide inhibits the reaction [CSF1 protein results in increased expression of TGM2 protein] (PMID 37446117)
- [Arsenic Trioxide co-treated with CSF2] results in decreased activity of RELA protein (PMID 16174796)
- CSF3 protein inhibits the reaction [Tretinoin results in decreased uptake of Arsenic Trioxide] (PMID 22940758)
- CSF3 protein results in increased susceptibility to Arsenic Trioxide (PMID 35590355)
- CSF3 protein results in increased uptake of Arsenic Trioxide (PMID 35590355)
- Arsenic Trioxide inhibits the reaction [4-aminophenylarsenoxide binds to CTBP1 protein] (PMID 26598702)
- CTBP2 protein results in decreased susceptibility to Arsenic Trioxide (PMID 20707922)
- Arsenic Trioxide inhibits the reaction [4-aminophenylarsenoxide binds to CTF1 protein] (PMID 26598702)
- Arsenic Trioxide inhibits the reaction [4-aminophenylarsenoxide binds to CTH protein] (PMID 26598702)
- [Arsenic Trioxide co-treated with apatinib] results in increased expression of CTNNA2 mRNA (PMID 39223679)
- [Arsenic Trioxide binds to PIN1 protein] affects the reaction [Arsenic Trioxide results in decreased expression of CTNNB1 protein] (PMID 30093655)
- [Arsenic Trioxide co-treated with apatinib] results in decreased expression of CTNNB1 protein (PMID 39223679)
